Reaction: Butanoyl-CoA + Acetoacetate <-> Butanoate + Acetoacetyl-CoA (SABIO-RK)

Clostridium acetobutylicum: butyrate---acetoacetate CoA-transferase (EC 2.8.3.9), ctfA (P33752), ctfB (P23673), ctfA (P33752). Source: Coenzyme A transferase from Clostridium acetobutylicum ATCC 824 and its role in the uptake of acids (PMID 2719476).
  Butanoate + Acetoacetyl-CoA => Acetoacetate + Butanoyl-CoA; rate law Ping Pong Bi Bi; pH 7.5, 30 °C; Km(Acetoacetyl-CoA) 5.6e-05 M, Km(Butanoate) 0.66 M, concentration(unknown compound) 8.334e-07 katal l^-1, Ki(Acetoacetyl-CoA) 0.00021 M, Ki(Butanoate) 0.41 M, concentration(Acetoacetyl-CoA) 3.9e-06 to 0.0001 M, concentration(Butanoate) 0.033 to 0.3 M
Clostridium sp.: butyrate---acetoacetate CoA-transferase (EC 2.8.3.9). Source: Butyryl-CoA:Acetoacetate CoA-transferase from a Lysine-fermenting Clostridium (PMID 624727).
  Acetoacetate + Butanoyl-CoA => Butanoate + Acetoacetyl-CoA; cofactor Mn2+; rate law Ping Pong; pH 7.5, 25 °C; concentration(unknown compound) 2.167e-07 katal l^-1, Km(Mn2+) 0.0016 M, concentration(Acetoacetate) 0.01 M, concentration(Butanoyl-CoA) 0.0001 M, concentration(Mn2+) 0.0012 M
  Butanoyl-CoA + Acetoacetate => Acetoacetyl-CoA + Butanoate; cofactor Ca2+; rate law Ping Pong; pH 7.5, 25 °C; concentration(Butanoyl-CoA) 0.0001 M, concentration(unknown compound) 2.167e-07 katal l^-1, concentration(Ca2+) 0.006 M, Km(Ca2+) 0.0048 M, concentration(Acetoacetate) 0.01 M
  Acetoacetate + Butanoyl-CoA => Acetoacetyl-CoA + Butanoate; cofactor Mg2+; rate law Ping Pong; pH 7.5, 25 °C; concentration(Butanoyl-CoA) 0.0001 M, concentration(Mg2+) 0.012 M, Km(Mg2+) 0.0037 M, concentration(Acetoacetate) 0.01 M, concentration(unknown compound) 2.167e-07 katal l^-1
  Butanoyl-CoA + Acetoacetate => Acetoacetyl-CoA + Butanoate; cofactor K+; rate law Ping Pong; pH 7.5, 25 °C; concentration(Butanoyl-CoA) 0.0001 M, Km(K+) 0.034 M, concentration(Acetoacetate) 0.01 M, concentration(unknown compound) 2.167e-07 katal l^-1, concentration(K+) 0.08 M
  Butanoyl-CoA + Acetoacetate => Acetoacetyl-CoA + Butanoate; cofactor NH4+; rate law Ping Pong; pH 7.5, 25 °C; concentration(Butanoyl-CoA) 0.0001 M, concentration(Acetoacetate) 0.01 M, Km(NH4+) 0.091 M, concentration(unknown compound) 2.167e-07 katal l^-1, concentration(NH4+) 0.08 M
  Acetoacetate + Butanoyl-CoA => Butanoate + Acetoacetyl-CoA; cofactor Na+; rate law Ping Pong; pH 7.5, 25 °C; concentration(Na+) 0.17 M, concentration(unknown compound) 2.167e-07 katal l^-1, Km(Na+) 0.27 M, concentration(Acetoacetate) 0.01 M, concentration(Butanoyl-CoA) 0.0001 M
  Butanoyl-CoA + Acetoacetate => Acetoacetyl-CoA + Butanoate; cofactor Li+; rate law Ping Pong; pH 7.5, 25 °C; concentration(Acetoacetate) 0.01 M, Km(Li+) 0.29 M, concentration(Butanoyl-CoA) 0.0001 M, concentration(Li+) 0.2 M, concentration(unknown compound) 2.167e-07 katal l^-1
  Acetoacetate + Butanoyl-CoA => Acetoacetyl-CoA + Butanoate; cofactor Tromethamine; rate law Ping Pong; pH 7.5, 25 °C; Km(Tromethamine) 0.22 M, concentration(unknown compound) 2.167e-07 katal l^-1, concentration(Butanoyl-CoA) 0.0001 M, concentration(Acetoacetate) 0.01 M, concentration(Tromethamine) 0.25 M
  Acetoacetyl-CoA + Butanoate => Acetoacetate + Butanoyl-CoA; cofactor Mg2+; rate law Ping Pong; pH 8.1, 25 °C; Km(Butanoate) 0.0008 M, concentration(Acetoacetyl-CoA) 5e-05 M, concentration(Mg2+) 0.02 M, concentration(unknown compound) 1.2e-05 to 0.00024 mg/ml, concentration(Butanoate) 0 to 0.01 M
  Butanoyl-CoA + Acetoacetate => Acetoacetyl-CoA + Butanoate; rate law Ping Pong; pH 7, 25 °C; Vmax 0.001733 katal g^-1, concentration(Butanoyl-CoA) 0 to 0.0001 M, concentration(Acetoacetate) 0.001 M, Km(Butanoyl-CoA) 4.4e-05 M
  Butanoyl-CoA + Acetoacetate => Acetoacetyl-CoA + Butanoate; rate law Ping Pong; pH 6.3, 25 °C; Km(Butanoyl-CoA) 3.4e-05 M, concentration(Butanoyl-CoA) 0 to 0.0001 M, concentration(Acetoacetate) 0.001 M, Vmax 0.0019 katal g^-1
  Butanoyl-CoA + Acetoacetate => Acetoacetyl-CoA + Butanoate; cofactor Mg2+; rate law Ping Pong; pH 8.1, 25 °C; concentration(Butanoyl-CoA) 0 to 5e-05 M, Km(Butanoyl-CoA) 5.4e-05 M, concentration(Mg2+) 0.02 M, concentration(Acetoacetate) 0.001 M, Vmax 0.001017 katal g^-1
  Acetoacetate + Butanoyl-CoA => Butanoate + Acetoacetyl-CoA; cofactor Mg2+; rate law Ping Pong; pH 8.1, 25 °C; Vmax 0.0013 katal g^-1, concentration(Acetoacetate) 0.002 M, concentration(Butanoyl-CoA) 0 to 5e-05 M, Km(Butanoyl-CoA) 7.3e-05 M, concentration(Mg2+) 0.02 M
  Butanoyl-CoA + Acetoacetate => Acetoacetyl-CoA + Butanoate; cofactor Mg2+; rate law Ping Pong; pH 8.1, 25 °C; concentration(Butanoyl-CoA) 0 to 5e-05 M, Vmax 0.001483 katal g^-1, concentration(Mg2+) 0.02 M, concentration(Acetoacetate) 0.003 M, Km(Butanoyl-CoA) 8.3e-05 M
  Butanoyl-CoA + Acetoacetate => Butanoate + Acetoacetyl-CoA; cofactor Mg2+; rate law Ping Pong; pH 8.1, 25 °C; concentration(Acetoacetate) 0 to 0.01 M, concentration(Butanoyl-CoA) 5e-05 M, concentration(Mg2+) 0.02 M, Km(Acetoacetate) 0.001 M
  Acetoacetate + Butanoyl-CoA => Butanoate + Acetoacetyl-CoA; cofactor Mg2+; rate law Ping Pong; pH 8.1, 25 °C; concentration(Butanoyl-CoA) 0.00018 M, concentration(Acetoacetate) 0 to 0.01 M, Km(Acetoacetate) 0.0011 M, concentration(Mg2+) 0.02 M
  Butanoyl-CoA + Acetoacetate => Butanoate + Acetoacetyl-CoA; cofactor Mg2+; rate law Ping Pong; pH 8.1, 25 °C; concentration(Acetoacetate) 0 to 0.01 M, Km(Acetoacetate) 0.0014 M, concentration(Butanoyl-CoA) 0.00023 M, concentration(Mg2+) 0.02 M
  Acetoacetate + Butanoyl-CoA => Acetoacetyl-CoA + Butanoate; cofactor Mg2+; rate law Ping Pong; pH 8.1, 25 °C; Km(Acetoacetate) 0.0018 M, concentration(Butanoyl-CoA) 0.00037 M, concentration(Mg2+) 0.02 M, concentration(Acetoacetate) 0 to 0.01 M